Organism: Homo sapiens
Source: CORUM
Purification: affinity chromatography technology; molecular sieving
Reference: PMID 17360195

Subunits (2):
- MCCC1 (methylcrotonyl-CoA carboxylase subunit 1): Methylcrotonoyl-CoA carboxylase subunit alpha, mitochondrial
- MCCC2 (methylcrotonyl-CoA carboxylase subunit 2): Methylcrotonoyl-CoA carboxylase beta chain, mitochondrial

Complex: 3-Methylcrotonyl-CoA carboxylase
Synonyms: MCCC; Methylcrotonyl-CoA carboxylase (EC 6.4.1.4)
Functions: methylcrotonoyl-CoA carboxylase activity; mitochondrion; biotin binding
Disease: Deficiencies in MCCC activity cause a rare autosomal recessive genetic disorder (17360195).
